Organism: Homo sapiens
Source: SignaLink function, function

Members (123):
1. AKT2, ANAPC2, AR, ATF1, ATF2, BHLHE41, BMP2, CREB1, CUL1, CUL3, DBP, DDIT3, DISP3, DVL1, DVL2, DVL3, ELK1, ELK3, ELK4, EP300, ESR1, ESR2, ESRRA, ESRRB, ESRRG, ETS1, FOS, FOXH1, FOXO1, FOXO3, FOXO4, GATA3, GLI1, GLI3, GLIS2, HIF1A, HNF1A, HNF4A, HOXC8, IGF1R, IRF9, JUN, KAT2A, LEF1, MACF1, MAP2K6, MAX, MEF2A, MEF2C, MEF2D
2. MET, MINK1, MKNK1, MKNK2, MST1R, MYC, NCOA2, NCOR2, NR0B1, NR0B2, NR1D1, NR1H2, NR1H3, NR1H4, NR1I2, NR1I3, NR2C1, NR2C2, NR2E3, NR2F1, NR2F2, NR2F6, NR3C1, NR3C2, NR4A1, NR4A2, NR4A3, NR5A1, NR5A2, ONECUT1, PAK2, PGR, PITX2, PPARA, PPARD, PPARG, RAD51, RARA, RARB, RARG, RBPJ, RFX1, RHOA, RXRA, RXRB, RXRG, SKI, SKIL, SMAD1, SMAD2
3. SMAD3, SMAD4, SMAD5, SMAD6, SMAD7, SORBS2, STAT1, STAT2, STAT3, STAT4, STAT5A, STAT5B, STAT6, SYK, TAL1, TCF3, TCF4, TGIF1, THRA, THRB, TP53, TP73, VDR

Category: Transcription factor